A compound

## Properties
  Formula: C34H24N6O14S4. 4Na
  Exact mass: 959.9824
  Mol weight: 960.81

## Classification
  New drug approvals in the USA [br08319.html] > New molecular entities and new therapeutic biological products

This compound is Trypan blue.
KEGG compound C19307

## Comment
  Same as: D12658

## Cross-references
  CAS: 72-57-1
  PubChem: 124489979
  ChEBI: 78897
